A drug

## Properties
Formula: C24H33NO3
Exact mass: 383.2460
Mol weight: 383.52

## Efficacy
Vasodilator (peripheral), Serotonin receptor antagonist

## Targets
HTR2A

## Pathways of the targets
Neuroactive ligand-receptor interaction (hsa04080)

This drug is Naftidrofuryl (INN).
KEGG drug D08244
Also called: Drosunal (TN)

## Classification
Anatomical Therapeutic Chemical (ATC) classification > C CARDIOVASCULAR SYSTEM > C04 PERIPHERAL VASODILATORS > C04A PERIPHERAL VASODILATORS > C04AX Other peripheral vasodilators > C04AX21 Naftidrofuryl
Target-based classification of drugs > G Protein-coupled receptors > Rhodopsin family > Serotonin > HTR2A

## Comment
ATC code: C04AX21
Chemical structure group: DG00290

## Cross-references
CAS: 31329-57-4
PubChem: 96024932
LigandBox: D08244
NIKKAJI: J20.371H
